Metolazone Action Pathway
Source: PathBank, through Pathway Commons. Organism: Homo sapiens.
Genes (36): ATP1A1, ATP1A2, ATP1A3, ATP1A4, ATP1B1, ATP1B2, ATP1B3, CLCNKA, CLIC2, FXYD2, HCN4, SCN5A, SCNN1A, SCNN1B, SCNN1D, SCNN1G, SLC12A1, SLC12A3, SLC12A6, SLC14A2, SLC1A1, SLC22A2, SLC22A6, SLC38A4, SLC3A1, SLC3A2, SLC4A1, SLC6A20, SLC7A5, SLC7A6, SLC7A7, SLC7A8, SLC7A9, SNTA1, SNTB1, SNTB2
Small molecules (12): L-alpha-amino acid; L-cysteine; amino acid; chloride; hydrogencarbonate; metolazone; organic anion; organic cation; potassium(1+); proline; sodium(1+); urea
Pathway Commons derived these pairs by rule from the database's reactions. Any PMIDs belong to those reactions, and may not test the pair.

Binary relations derived from the pathway's reactions:
Each of ATP1A1, ATP1A2, ATP1A3, ATP1A4, ATP1B1, ATP1B2, ATP1B3 catalyses a step that precedes the step catalysed by SCN5A, SCNN1A, SCNN1B, SCNN1D, SCNN1G [PMID 1309946, 1325650, 2430951, 2477373, 2559024, 2838329 and 51 more]; SLC12A1 [PMID 2430951, 2477373, 2559024, 2838329, 7629105, 8640224 and 17 more]; SLC12A3 [PMID 2430951, 2477373, 2559024, 2838329, 8528245, 8670281 and 16 more]; SLC12A6 [PMID 2430951, 2477373, 2559024, 2838329, 8663127, 8798450 and 20 more]; SLC1A1 [PMID 2430951, 2477373, 2559024, 2838329, 7521911, 7791878 and 22 more]; SLC38A4 [PMID 1348489, 1376926, 7534987, 8833915, 8954799, 9159180 and 12 more]; SLC3A2 [PMID 1348489, 1376926, 2430951, 2477373, 2559024, 2838329 and 31 more]; SLC6A20 [PMID 2430951, 2477373, 2559024, 2838329, 8798450, 8833915 and 16 more]; SLC7A6 [PMID 2430951, 2477373, 2559024, 2838329, 8798450, 8833915 and 16 more]; SLC7A7 [PMID 2430951, 2477373, 2559024, 2838329, 8798450, 8833915 and 19 more]; SNTA1, SNTB1, SNTB2.
CLCNKA catalyses a step that precedes the step catalysed by SLC12A1 [PMID 1315307, 1321750, 1379744, 1664410, 1849271, 2155780 and 51 more]; SLC12A3 [PMID 1315307, 1321750, 1379744, 1664410, 1849271, 2155780 and 51 more]; SLC6A20.
CLIC2 catalyses a step that precedes the step catalysed by SLC12A1, SLC12A3, SLC6A20.
FXYD2 catalyses a step that precedes the step catalysed by SCN5A, SCNN1A, SCNN1B, SCNN1D, SCNN1G [PMID 1309946, 1325650, 2430951, 2477373, 2559024, 2838329 and 51 more]; SLC12A1 [PMID 2430951, 2477373, 2559024, 2838329, 7629105, 8640224 and 11 more]; SLC12A3 [PMID 2430951, 2477373, 2559024, 2838329, 8528245, 8798450 and 11 more]; SLC12A6 [PMID 2430951, 2477373, 2559024, 2838329, 8663127, 8798450 and 13 more]; SLC1A1 [PMID 2430951, 2477373, 2559024, 2838329, 7521911, 7791878 and 18 more]; SLC38A4, SNTA1, SNTB1, SNTB2; SLC3A2, SLC7A7 [PMID 2430951, 2477373, 2559024, 2838329, 8798450, 8918259 and 13 more]; SLC6A20 [PMID 2430951, 2477373, 2559024, 2838329, 8798450, 8918259 and 9 more]; SLC7A6 [PMID 2430951, 2477373, 2559024, 2838329, 8798450, 8918259 and 9 more].
HCN4 catalyses a step that precedes the step catalysed by SCN5A, SCNN1A, SCNN1B, SCNN1D, SCNN1G, SLC12A3, SLC12A6, SLC1A1, SLC38A4, SLC3A2, SLC6A20, SLC7A6, SLC7A7, SNTA1, SNTB1, SNTB2; SLC12A1 [PMID 7629105, 8640224, 9023774, 9230439, 9355073, 9452476 and 55 more].
Each of SCN5A, SCNN1A, SCNN1B, SCNN1D, SCNN1G catalyses a step that precedes the step catalysed by ATP1A1, ATP1A2, ATP1A3, ATP1A4, ATP1B1, ATP1B2, ATP1B3, FXYD2 [PMID 1309946, 1325650, 2430951, 2477373, 2559024, 2838329 and 51 more]; HCN4.
SLC12A1 catalyses a step that precedes the step catalysed by ATP1A1, ATP1A2, ATP1A3, ATP1A4, ATP1B1, ATP1B2, ATP1B3 [PMID 2430951, 2477373, 2559024, 2838329, 7629105, 8640224 and 15 more]; CLCNKA [PMID 1315307, 1321750, 1379744, 1664410, 1849271, 2155780 and 49 more]; CLIC2; FXYD2 [PMID 2430951, 2477373, 2559024, 2838329, 7629105, 8640224 and 9 more]; HCN4 [PMID 7629105, 8640224, 9023774, 9230439, 9452476, 9831708 and 53 more]; SLC12A6 [PMID 7629105, 8640224, 8663127, 10187864, 10347194, 10600773 and 7 more].
SLC12A3 catalyses a step that precedes the step catalysed by ATP1A1, ATP1A2, ATP1A3, ATP1A4, ATP1B1, ATP1B2, ATP1B3 [PMID 2430951, 2477373, 2559024, 2838329, 8528245, 8670281 and 14 more]; CLCNKA [PMID 1315307, 1321750, 1379744, 1664410, 1849271, 2155780 and 49 more]; CLIC2, HCN4; FXYD2 [PMID 2430951, 2477373, 2559024, 2838329, 8528245, 8798450 and 9 more]; SLC12A6 [PMID 8528245, 8663127, 8670281, 8812482, 10187864, 10347194 and 7 more].
SLC12A6 catalyses a step that precedes the step catalysed by ATP1A1, ATP1A2, ATP1A3, ATP1A4, ATP1B1, ATP1B2, ATP1B3 [PMID 2430951, 2477373, 2559024, 2838329, 8663127, 8798450 and 19 more]; FXYD2 [PMID 2430951, 2477373, 2559024, 2838329, 8663127, 8798450 and 12 more]; HCN4; SLC12A1 [PMID 7629105, 8640224, 8663127, 9355073, 9585600, 10187864 and 8 more]; SLC12A3 [PMID 8528245, 8663127, 8670281, 8812482, 10187864, 10347194 and 8 more]; SLC6A20 [PMID 8663127, 10187864, 10347194, 10600773, 12657561, 12739168 and 6 more].
SLC1A1 catalyses a step that precedes the step catalysed by ATP1A1, ATP1A2, ATP1A3, ATP1A4, ATP1B1, ATP1B2, ATP1B3 [PMID 2430951, 2477373, 2559024, 2838329, 7521911, 7791878 and 19 more]; FXYD2 [PMID 2430951, 2477373, 2559024, 2838329, 7521911, 7791878 and 15 more]; HCN4.
SLC38A4 catalyses a step that precedes the step catalysed by ATP1A1, ATP1A2, ATP1A3, ATP1A4, ATP1B1, ATP1B2, ATP1B3 [PMID 1348489, 1376926, 7534987, 8833915, 8954799, 9159180 and 12 more]; FXYD2, HCN4.
SLC3A2 catalyses a step that precedes the step catalysed by ATP1A1, ATP1A2, ATP1A3, ATP1A4, ATP1B1, ATP1B2, ATP1B3 [PMID 1348489, 1376926, 2430951, 2477373, 2559024, 2838329 and 27 more]; FXYD2 [PMID 2430951, 2477373, 2559024, 2838329, 8798450, 8918259 and 9 more]; HCN4.
SLC6A20 catalyses a step that precedes the step catalysed by ATP1A1, ATP1A2, ATP1A3, ATP1A4, ATP1B1, ATP1B2, ATP1B3 [PMID 2430951, 2477373, 2559024, 2838329, 8798450, 8833915 and 15 more]; CLCNKA, CLIC2, HCN4; FXYD2 [PMID 2430951, 2477373, 2559024, 2838329, 8798450, 8918259 and 8 more]; SLC12A6 [PMID 8663127, 10187864, 10347194, 10600773, 12657561, 12739168 and 6 more].
SLC7A6 catalyses a step that precedes the step catalysed by ATP1A1, ATP1A2, ATP1A3, ATP1A4, ATP1B1, ATP1B2, ATP1B3 [PMID 2430951, 2477373, 2559024, 2838329, 8798450, 8833915 and 16 more]; FXYD2 [PMID 2430951, 2477373, 2559024, 2838329, 8798450, 8918259 and 9 more]; HCN4.
SLC7A7 catalyses a step that precedes the step catalysed by ATP1A1, ATP1A2, ATP1A3, ATP1A4, ATP1B1, ATP1B2, ATP1B3 [PMID 2430951, 2477373, 2559024, 2838329, 8798450, 8833915 and 15 more]; FXYD2 [PMID 2430951, 2477373, 2559024, 2838329, 8798450, 8918259 and 9 more]; HCN4.
Each of SNTA1, SNTB1, SNTB2 catalyses a step that precedes the step catalysed by ATP1A1, ATP1A2, ATP1A3, ATP1A4, ATP1B1, ATP1B2, ATP1B3, FXYD2, HCN4.
Each of ATP1A1, ATP1A2, ATP1A3, ATP1A4, ATP1B1, ATP1B2, ATP1B3 controls transport of the chemical sodium(1+) [PMID 2430951, 2477373, 2559024, 2838329, 8798450, 8918259 and 7 more]; potassium(1+) [PMID 2430951, 2477373, 2559024, 2838329, 8798450, 8833915 and 10 more].
CLCNKA controls transport of the chemical chloride [PMID 1315307, 1321750, 1379744, 1664410, 1849271, 2155780 and 47 more].
CLIC2 controls transport of the chemical chloride.
FXYD2 controls transport of the chemical potassium(1+), sodium(1+) [PMID 2430951, 2477373, 2559024, 2838329, 8798450, 8918259 and 7 more].
HCN4 controls transport of the chemical sodium(1+); potassium(1+) [PMID 9023774, 9230439, 9452476, 9831708, 10025409, 10219239 and 51 more].
Each of SCN5A, SCNN1A, SCNN1B, SCNN1D, SCNN1G controls transport of the chemical sodium(1+) [PMID 1309946, 1325650, 7720699, 8626462, 8987816, 9037075 and 38 more].
SLC12A1 controls transport of the chemical chloride, potassium(1+) [PMID 7629105, 8640224, 10617769, 12657561, 12739168]; sodium(1+) [PMID 7629105, 8640224].
SLC12A3 controls transport of the chemical chloride [PMID 8528245, 8670281, 8812482, 12739168]; sodium(1+) [PMID 8528245, 8812482].
SLC12A6 controls transport of the chemical chloride, potassium(1+) [PMID 8663127, 10187864, 10347194, 10600773, 12106695, 12368912 and 3 more].
SLC14A2 controls transport of the chemical urea [PMID 2490366, 7989337, 8063771, 8559252, 8647271, 8806637 and 14 more].
SLC1A1 controls transport of the chemical L-alpha-amino acid; sodium(1+) [PMID 7521911, 7791878, 7859077, 7914198, 9108121, 11242046 and 2 more].
SLC22A2 controls transport of the chemical organic cation.
SLC22A6 controls transport of the chemical metolazone, organic anion.
SLC38A4 controls transport of the chemical L-alpha-amino acid, sodium(1+).
Each of SLC3A1, SLC7A9 controls transport of the chemical L-cysteine.
SLC3A2 controls transport of the chemical L-alpha-amino acid, amino acid; sodium(1+) [PMID 9878049, 10903140].
SLC4A1 controls transport of the chemical hydrogencarbonate [PMID 2594752, 3015590, 7506871, 7530501, 7683425, 7923606 and 11 more].
SLC6A20 controls transport of the chemical chloride [PMID 15632147, 18195088, 18400692, 19184091, 19657969]; proline; sodium(1+) [PMID 15632147].
Each of SLC7A5, SLC7A8 controls transport of the chemical amino acid.
Each of SLC7A6, SLC7A7 controls transport of the chemical L-alpha-amino acid; sodium(1+) [PMID 9878049, 10903140].
Each of SNTA1, SNTB1, SNTB2 controls transport of the chemical sodium(1+).
Found in complexes with one another: ATP1A1, ATP1A2, ATP1A3, ATP1A4, ATP1B1, ATP1B2, ATP1B3, FXYD2 [PMID 14681455, 18075585, 19542013, 21228272, 25772291, 35803952 and 1 more].
Found in complexes with one another: SLC3A2, SLC7A5 [PMID 9751058, 14681455, 30867591, 33758168].
Found in complexes with one another: SLC3A2, SLC7A6 [PMID 10903140, 11311135, 14681455, 23940088, 36830670].
Found in complexes with one another: SLC3A2, SLC7A7 [PMID 9878049, 11311135, 14681455, 23940088, 36830670].
Found in complexes with one another: SLC3A2, SLC7A8 [PMID 11507094, 14681455, 33758168, 36310334].
Found in complexes with one another: SCNN1A, SCNN1B, SCNN1D, SCNN1G [PMID 7499195, 12136275, 14681455, 15821171, 16423824, 21775436 and 1 more].
Found in complexes with one another: SLC3A1, SLC7A9 [PMID 14681455, 32494597, 32817565].